Regulon: nrdR regulon
Species: Bacillus subtilis subsp. subtilis str. 168
Database: Abasy Atlas
Regulator gene: BSU29000, negative regulator of transcription of ribonucleotide reductase nrd genes and operons

Repressed targets (4):
- nrdI (BSU17370), ribonucleotide reductase stimulatory protein NrdI: weak evidence
- nrdE (BSU17380), ribonucleoside-diphosphate reductase subunit alpha: weak evidence
- nrdF (BSU17390), ribonucleoside-diphosphate reductase subunit beta: weak evidence
- ymaB (BSU17400), hypothetical protein: weak evidence
